# KRT16
Organism: Homo sapiens
Identifier: P08779
Protein name: Keratin, type I cytoskeletal 16

Regulation collected from pathway and interaction resources:
1. Signalling regulators without a cited paper, each activates KRT16: JUN [Wang]
2. EP300 (Histone acetyltransferase p300) induces transcription of KRT16 [ENCODE-distal, SIGNOR, TRRUST; PMID 12954631, 16214953]
3. FOSB+JUN complex induces transcription of KRT16 [ExTRI, SIGNOR, TRRUST; PMID 12954631, 16214953]
4. FOSB+JUNB complex induces transcription of KRT16 [ExTRI, SIGNOR, TRRUST; PMID 12954631, 16214953]
5. FOSB+JUND complex induces transcription of KRT16 [ExTRI, SIGNOR, TRRUST; PMID 12954631, 16214953]
6. FOSL1+JUN complex induces transcription of KRT16 [ExTRI, SIGNOR, TRRUST; PMID 12954631, 16214953]
7. FOSL1+JUNB complex induces transcription of KRT16 [ExTRI, SIGNOR, TRRUST; PMID 12954631, 16214953]
8. FOSL1+JUND complex induces transcription of KRT16 [ExTRI, SIGNOR, TRRUST; PMID 12954631, 16214953]
9. FOSL2+JUN complex induces transcription of KRT16 [ExTRI, SIGNOR, TRRUST; PMID 12954631, 16214953]
10. FOSL2+JUNB complex induces transcription of KRT16 [ExTRI, SIGNOR, TRRUST; PMID 12954631, 16214953]
11. FOSL2+JUND complex induces transcription of KRT16 [ExTRI, SIGNOR, TRRUST; PMID 12954631, 16214953]
12. FOS+JUN complex induces transcription of KRT16 [ExTRI, SIGNOR, TRRUST; PMID 12954631, 16214953]
13. FOS+JUNB complex induces transcription of KRT16 [ExTRI, SIGNOR, TRRUST; PMID 12954631, 16214953]
14. FOS+JUND complex induces transcription of KRT16 [ExTRI, SIGNOR, TRRUST; PMID 12954631, 16214953]
15. JUN (Transcription factor Jun) induces transcription of KRT16 [ExTRI, RegNetwork, SIGNOR, TRED, TRRUST, DoRothEA confidence A; PMID 12954631, 16214953]
16. JUN complex induces transcription of KRT16 [ExTRI, SIGNOR, TRRUST; PMID 12954631, 16214953]
17. JUNB complex induces transcription of KRT16 [ExTRI, SIGNOR, TRRUST; PMID 12954631, 16214953]
18. JUNB+JUND complex induces transcription of KRT16 [ExTRI, SIGNOR, TRRUST; PMID 12954631, 16214953]
19. JUND complex induces transcription of KRT16 [ExTRI, SIGNOR, TRRUST; PMID 12954631, 16214953]
20. JUN+JUNB complex induces transcription of KRT16 [ExTRI, SIGNOR, TRRUST; PMID 12954631, 16214953]
21. JUN+JUND complex induces transcription of KRT16 [ExTRI, SIGNOR, TRRUST; PMID 12954631, 16214953]
22. NFE2L2 (Nuclear factor erythroid 2-related factor 2) induces transcription of KRT16 [ExTRI, GEREDB, SIGNOR, TRRUST, DoRothEA confidence D; PMID 18629308]
23. SP1 (Transcription factor Sp1) induces transcription of KRT16 [ENCODE-distal, ExTRI, RegNetwork, SIGNOR, TRED, TRRUST, DoRothEA confidence A; PMID 12954631]
24. Binding partners, no direction known: SGF29 [HINT, HuRI, IntAct; PMID 33961781, 32296183]; TCHP [HINT, HPRD, HuRI; PMID 15731013, 15731018]

Intercellular roles and location: ecm, intracellular